An enzyme

## Reaction
  CTP + phosphatidate = diphosphate + CDP-diacylglycerol

## Reactions in KEGG
  CTP + Phosphatidate <=> Diphosphate + CDP-diacylglycerol (R01799)

## Substrates
  CTP; phosphatidate

## Products
  diphosphate; CDP-diacylglycerol

## Pathways
  Glycerophospholipid metabolism (map00564)
  Metabolic pathways (map01100)
  Biosynthesis of secondary metabolites (map01110)

The enzyme described above: phosphatidate cytidylyltransferase
EC 2.7.7.41
Class: Transferases > Transferring phosphorus-containing groups > Nucleotidyltransferases
Systematic name: CTP:phosphatidate cytidylyltransferase
Also called: CDP diglyceride pyrophosphorylase; CDP-diacylglycerol synthase; CDP-diacylglyceride synthetase; cytidine diphosphoglyceride pyrophosphorylase; phosphatidate cytidyltransferase; phosphatidic acid cytidylyltransferase; CTP:1,2-diacylglycerophosphate-cytidyl transferase; CTP-diacylglycerol synthetase; DAG synthetase; CDP-DG

## Orthologs
  phosphatidate cytidylyltransferase (CDS1, CDS2, K00981): human CDS1, CDS2; budding yeast CDS1; Arabidopsis CDS1, CDS4, CDS5, CDS2, AT4G26770; E. coli cdsA, ynbB

## History
  EC 2.7.7.41 created 1972
